Curated chemical-gene interactions, Comparative Toxicogenomics Database
Organism: Rattus norvegicus

Interactions in context:
- the compound inhibits the reaction [1-Methyl-4-phenylpyridinium results in increased activity of CASP9 protein] (PMID 18037221)
- the compound inhibits the reaction [1-Methyl-4-phenylpyridinium results in increased phosphorylation of CASP9 protein] (PMID 18037221)

Compound: Tat-JBD peptide (MeSH C548497)
